MNXR97037: Menaquinol oxidase 71 protons

Reaction: 4 PMF [side 1] + 2 menaquinol-7 [side 1] + O2 [side 1] = 4 PMF [side 2] + 2 menaquinone-7 [side 1] + 2 H2O [side 1]
Mass and charge balanced. Transport between compartments.
Compounds:
- PMF (MNXM01; mnx:PMF), H, charge 1, SMILES [H+]
- menaquinol-7 (MNXM12233; chebi:64834), C46H66O2, charge 0, SMILES CC(C)=CCC/C(C)=C/CC/C(C)=C/CC/C(C)=C/CC/C(C)=C/CC/C(C)=C/CC/C(C)=C/CC1=C(C)C(O)=C2C=CC=CC2=C1O
- O2 (MNXM735438; chebi:15379), O2, charge 0, SMILES O=O
- menaquinone-7 (MNXM12236; chebi:44245), C46H64O2, charge 0, SMILES CC(C)=CCC/C(C)=C/CC/C(C)=C/CC/C(C)=C/CC/C(C)=C/CC/C(C)=C/CC/C(C)=C/CC1=C(C)C(=O)C2=CC=CC=C2C1=O
- H2O (WATER; mnx:WATER), H2O, charge 0, SMILES [H]O[H]

The same reaction in each source database:
- BiGG CYTB_B2 (Menaquinol oxidase 71 protons): H2O H2O [cytosol] + 2 H+ [extracellular] + Menaquinone 7 C46H64O2 [cytosol] = 2 H+ [cytosol] + 0.5 O2 O2 [cytosol] + Menaquinol 7 C46H66O2 [cytosol]
